Relations of Homo sapiens DYNLT1 in Comparative Toxicogenomics Database, through Pathway Commons
Gene-to-gene relations here were derived automatically, often by joining two papers through a shared chemical. They need not mean that one gene acts on the other.

DYNLT1 has its expression controlled by FGF2 [PMID 37664457].
DYNLT1 is affected by (-)-epigallocatechin 3-gallate [PMID 22079256]; 2,3,7,8-tetrachlorodibenzodioxine [PMID 20106945, 21632981]; 2,4-dibromophenyl 2,4,6-tribromophenyl ether [PMID 31675489]; Bisphenol B [PMID 34186270]; all-trans-retinoic acid [PMID 33167477]; auramine O [PMID 28722353]; benzo[a]pyrene [PMID 27901495]; bisphenol A [PMID 29275510, 31629898, 37567409]; chromium(6+) [PMID 30690063]; cisplatin [PMID 27594783]; cobalt dichloride [PMID 19320972]; copper(II) sulfate [PMID 19549813]; doxorubicin [PMID 29803840]; ivermectin [PMID 32959892]; paracetamol [PMID 22230336, 33387578]; phenol red [PMID 31629898]; potassium chromate [PMID 22079256, 22714537]; sodium arsenite [PMID 29319823]; sunitinib [PMID 31533062].